Reaction: nucleoside:purine(pyrimidine) deoxy-D-ribosyltransferase
KEGG reaction R04168

Equation:
Deoxynucleoside + Base <=> Deoxynucleoside + Base

Compounds:
- Base (C00701)
- Deoxynucleoside (C02269, C5H9O3R)

Enzymes:
- nucleoside deoxyribosyltransferase (EC 2.4.2.6)

Comment:
- general reaction
